Pathway figure: The schematic diagram shows APP processing by secretase enzymes
Paper: The “Aged Garlic Extract”(AGE) and One of its Active Ingredients S-Allyl-L-Cysteine (SAC) as Potential Preventive and Therapeutic Agents for Alzheimer’s Disease (AD). B. Ray, et al. Curr Med Chem. ;18(22):3306-3313. PMC3941700, F1

Caption: The schematic diagram shows APP processing by secretase enzymes. APP is a transmembrane protein consists of 695–771 amino acids. The major or primary cleavage pathway of APP is shown in the left, where it is initially cleaved by α-secretase enzyme. This enzyme cleaves APP within its Aβ domain; hence it precludes the generation of Aβ peptides and termed as ‘non-amyloidogenic pathway’. The second cleavage was carried out by γ-secretase. As shown in the figure, α-secretase pathway produces sAPPα and a small P3 fragment.In contrast, the minor or β-secretase pathway is shown at the right side of the figure. Proteolytic cleavage of APP molecule by β-secretase and subsequent cleavage by γ-secretase produce sAPPβ and Aβ peptides and the latter is pathognomonic for AD. Generated Aβ can form aggregates and deposits as neuritic plaques within the brain parenchyma.
